Organism: Prochlorococcus marinus (strain NATL1A)

Member: Glycerol-3-phosphate acyltransferase, gene plsY (NATL1_17541), UniProt A2C4A0, EC 2.3.1.275
  an acyl phosphate + sn-glycerol 3-phosphate = a 1-acyl-sn-glycero-3-phosphate + phosphate [RHEA:34075]
  Location: Cell inner membrane; Multi-pass membrane protein
  Evidence for the pathway: by sequence model

Pathway: phospholipid metabolism (lipid metabolism) in Prochlorococcus marinus (strain NATL1A).
